Curated chemical-gene interactions, Comparative Toxicogenomics Database
Organism: Gallus gallus

The compound results in decreased expression of mRNA:
- ACACA, CASP1, CD36, FASN, IL18, IL1B, LPL, NLRP3, SCD, SREBF1 (PMID 34274649)

The compound results in increased expression of mRNA:
- CAT, GPX1, HMOX1, NFE2L2, NQO1, SOD1 (PMID 34363818)
- CPT-1, ESR1, PPARA, PRKAA1 (PMID 34274649)

The compound results in decreased expression of protein:
- CASP1, FASN, IL18, IL1B, NLRP3, SREBF1 (PMID 34274649)
- KEAP1 (PMID 34363818)

The compound results in increased expression of protein:
- CPT-1, ESR1, GOT1, GPT (PMID 34274649)
- HMOX1, NFE2L2, NQO1 (PMID 34363818)

The compound results in decreased phosphorylation of protein:
- ACACA (PMID 34274649)

The compound results in increased stability of mRNA:
- APOV1 (PMID 26452509)

The compound results in increased activity of protein:
- CAT (PMID 34363818)

The compound binds to protein:
- ESR1 (PMID 11162928)

The compound results in decreased activity of protein:
- FGF2 (PMID 10569980)

The compound results in increased phosphorylation of protein:
- PRKAA1 (PMID 34274649)

Interactions in context:
- the compound inhibits the reaction [Estradiol results in increased expression of APOV1 mRNA] (PMID 26452509)
- the compound inhibits the reaction [Estradiol results in increased expression of APOV1 protein] (PMID 26452509)
- the compound inhibits the reaction [[6-fluorotestosterone co-treated with Norgestrel] binds to and results in increased activity of AR protein] (PMID 33049310)
- the compound inhibits the reaction [bisphenol A results in decreased expression of CAT mRNA] (PMID 34363818)
- AZD9496 inhibits the reaction [the compound results in increased expression of ESR1 mRNA] (PMID 34363818)
- the compound binds to and results in increased activity of ESR1 protein (PMID 33049310)
- the compound inhibits the reaction [bisphenol A results in decreased expression of ESR1 mRNA] (PMID 34363818)
- the compound inhibits the reaction [bisphenol A results in decreased expression of GPX1 mRNA] (PMID 34363818)
- AZD9496 inhibits the reaction [the compound results in increased expression of HMOX1 mRNA] (PMID 34363818)
- the compound inhibits the reaction [bisphenol A results in decreased expression of HMOX1 mRNA] (PMID 34363818)
- the compound inhibits the reaction [Heme results in increased expression of HMOX1 mRNA] (PMID 11768235)
- the compound inhibits the reaction [oxophenylarsine results in increased expression of HMOX1 mRNA] (PMID 11768235)
- Hydrogen Peroxide inhibits the reaction [the compound results in increased expression of HMOX1 mRNA] (PMID 34363818)
- AZD9496 inhibits the reaction [the compound results in increased expression of NFE2L2 mRNA] (PMID 34363818)
- the compound inhibits the reaction [bisphenol A results in decreased expression of NFE2L2 mRNA] (PMID 34363818)
- Hydrogen Peroxide inhibits the reaction [the compound results in increased expression of NFE2L2 mRNA] (PMID 34363818)
- AZD9496 inhibits the reaction [the compound results in increased expression of NQO1 mRNA] (PMID 34363818)
- the compound inhibits the reaction [bisphenol A results in decreased expression of NQO1 mRNA] (PMID 34363818)
- Hydrogen Peroxide inhibits the reaction [the compound results in increased expression of NQO1 mRNA] (PMID 34363818)
- the compound inhibits the reaction [bisphenol A results in decreased expression of SOD1 mRNA] (PMID 34363818)
- the compound inhibits the reaction [Estradiol results in increased expression of VTG2 mRNA] (PMID 26452509)
- the compound inhibits the reaction [Estradiol results in increased expression of VTG2 protein] (PMID 26452509)

Effects on cell and tissue processes:
- the compound results in increased glutathione peroxidase activity, in Ovary (PMID 34363818)
- the compound affects lipid catabolic process, in Ovary (PMID 34363818)
- [the compound affects lipid catabolic process] which results in decreased abundance of Malondialdehyde, in Ovary (PMID 34363818)
- the compound results in increased negative regulation of cholesterol biosynthetic process, in Liver (PMID 34274649)
- the compound results in increased negative regulation of high-density lipoprotein particle clearance, in Liver (PMID 34274649)
- the compound results in increased negative regulation of triglyceride biosynthetic process, in Liver (PMID 34274649)
- the compound results in increased positive regulation of glucose metabolic process, in Liver (PMID 34274649)
- the compound results in increased positive regulation of low-density lipoprotein particle clearance, in Liver (PMID 34274649)
- AZD9496 inhibits the reaction [[the compound affects reactive oxygen species metabolic process] which results in decreased abundance of Reactive Oxygen Species], in Granulosa Cells, Cells, Cultured, Intracellular Space (PMID 34363818)
- the compound affects reactive oxygen species metabolic process, in Granulosa Cells, Cells, Cultured, Intracellular Space (PMID 34363818)
- [the compound affects reactive oxygen species metabolic process] which results in decreased abundance of Reactive Oxygen Species, in Granulosa Cells, Cells, Cultured, Intracellular Space (PMID 34363818)
- the compound inhibits the reaction [[bisphenol A affects reactive oxygen species metabolic process] which results in increased abundance of Reactive Oxygen Species], in Granulosa Cells, Cells, Cultured, Intracellular Space (PMID 34363818)
- Hydrogen Peroxide inhibits the reaction [[the compound affects reactive oxygen species metabolic process] which results in decreased abundance of Reactive Oxygen Species], in Granulosa Cells, Cells, Cultured, Intracellular Space (PMID 34363818)
- the compound results in increased superoxide dismutase activity, in Ovary (PMID 34363818)

Compound: Genistein (MeSH D019833)
